A KEGG ortholog group

Pathways
- ErbB signaling pathway (map04012)
- Hormone signaling (map04081)
- Necroptosis (map04217)
- JAK-STAT signaling pathway (map04630)
- Th1 and Th2 cell differentiation (map04658)
- Th17 cell differentiation (map04659)
- map04900 (map04900)
- Prolactin signaling pathway (map04917)
- AGE-RAGE signaling pathway in diabetic complications (map04933)
- Growth hormone synthesis, secretion and action (map04935)
- Hepatitis B (map05161)
- Measles (map05162)
- Human T-cell leukemia virus 1 infection (map05166)
- Pathways in cancer (map05200)
- Viral carcinogenesis (map05203)
- Chemical carcinogenesis - receptor activation (map05207)
- Chronic myeloid leukemia (map05220)
- Acute myeloid leukemia (map05221)
- Non-small cell lung cancer (map05223)

Functional classification
- KEGG Orthology (KO) > Brite Hierarchies > Protein families: genetic information processing > Transcription factors
- Transcription factors > Eukaryotic type > beta-Scaffold factors with minor groove contacts > STAT

The ortholog described above: signal transducer and activator of transcription 5A
KEGG ortholog K11223
Symbol: STAT5A

Genes in model organisms
- Homo sapiens (human): STAT5A
- Mus musculus (house mouse): Stat5a
- Rattus norvegicus (rat): Stat5a

References
- Hou J et al. Identification and purification of human Stat proteins activated in response to interleukin-2. Immunity 2:321-9 (1995) PMID:7719937
